Pathway figure: TGFB influences cellular metabolism through canonical and non-canonical pathways
Paper: A two-way street – cellular metabolism and myofibroblast contraction. Anne Noom, et al. NPJ Regen Med. 2024;9(NA). PMC10991391, F3
Text mining of the figure suggests these Homo sapiens genes: SMAD2, SMAD4, PFKFB3, PHGDH, SHMT2, MTOR, PPARG

Caption: a The Smad complex promotes not only α-smooth muscle actin (αSMA) expression for myofibroblast contraction but also a higher glycolytic rate by increasing the expression of phosphofructo-2-kinase/fructose-2,6-biphosphatase 3 (PFKFB3) and proline synthesis for collagen production. b The non-canonical pathway of TGF-β receptors promotes αSMA expression as well as fatty acid oxidation. The decrease in sterols and fatty acid levels in turn inhibits TGF-β and its receptors production. ATF activating transcription factor, GLUT glucose transporter, MAPK mitogen-activated protein kinase, mTOR mammalian target of rapamycin, PFK phosphofructokinase, PGC1a PPAR gamma co-activator-1a, PHGDH phosphoglycerate dehydrogenase, PI3K phosphoinositide 3-kinase, PPARg peroxisome proliferator-activator receptor, SHMT2 serine hydroxymethyltransferase 2. Created with BioRender.com
